Flow diagram showing the signaling pathway for L-proline activation under leaf senescence
Regulation of L-proline biosynthesis, signal transduction, transport, accumulation and its vital role in plants during variable environmental conditions. Mukesh Meena, et al. Heliyon. 2019 Dec;5(12):e02952. PMC6909094, F5
